Organism: Homo sapiens

Regulation collected from pathway and interaction resources:
1. Signalling regulators without a cited paper, each activates [this gene product]: AKT3, CALML6, GNAL, GNAS, PRELID3B, PRKACA, PRKCA, PRKCD [KEGG]
2. Signalling regulators without a cited paper, each inhibits [this gene product]: CAMK4, CNR1, GNAI1, GNAO1, HLA-DQB1 [KEGG]
3. Signalling regulators without a cited paper, each activates (majority of sources) or inhibits [this gene product]: GNB5 [KEGG]

Target: LINC01587
Identifier: Q99440
Protein name: Uncharacterized protein encoded by LINC01587